Pathway figure: Synthesis of Fluorinated Amide Derivatives via a Radical N-Perfluoroalkylation–Defluorination Pathway
Paper: Synthesis of Fluorinated Amide Derivatives via a Radical N-Perfluoroalkylation–Defluorination Pathway. Zhiyao Zheng, et al. Org Lett. 2020 Apr 3;22(7):2791-2796. PMC7311088, S1
Candidate Homo sapiens genes, from OCR of the figure and alias matching: ENO1, AR, TH

Caption: . Defluorination of Fluorinated Amines.
